Relations of Homo sapiens RASGEF1B in Comparative Toxicogenomics Database, through Pathway Commons
Gene-to-gene relations here were derived automatically, often by joining two papers through a shared chemical. They need not mean that one gene acts on the other.

RASGEF1B is affected by (-)-epigallocatechin 3-gallate [PMID 35701726]; 17beta-estradiol [PMID 23019147, 31614463]; 2,3,7,8-tetrachlorodibenzodioxine [PMID 19770486, 26159488]; 4,4'-sulfonyldiphenol [PMID 31601247]; Arsenic [PMID 21291286]; CGP 52608 [PMID 28238834]; N(alpha)-methyl-L-tryptophan [PMID 31054353]; S-(1,2-dichlorovinyl)-L-cysteine [PMID 35811015]; acrylamide [PMID 32763439]; benzo[a]pyrene [PMID 22316170, 27901495]; butanal [PMID 26079696]; cadmium atom [PMID 21172416]; cyclosporin A [PMID 19770486, 27989131]; diquat [PMID 21172416]; endosulfan [PMID 26159488]; ethylparaben [PMID 37690743]; genistein [PMID 23019147]; hydroquinone O-beta-D-glucopyranoside [PMID 17103032]; kojic acid [PMID 16595896]; lipopolysaccharide [PMID 35811015]; nickel atom [PMID 23195993]; pentanal [PMID 26079696]; sunitinib [PMID 31533062]; urethane [PMID 28818685].
RASGEF1B is in a complex with RORA.